MNXR189550: L methionine S oxide transport via ABC system

Reaction: L-methionine S-oxide [side 1] + H(+) [side 1] + ADP [side 1] + phosphate [side 1] = L-methionine S-oxide [side 2] + ATP [side 1] + H2O [side 1]
Mass and charge balanced. Transport between compartments.
Compounds:
- L-methionine S-oxide (MNXM1364200; chebi:17016), C5H11NO3S, charge 0, SMILES CS(=O)CC[C@H](N)C(=O)O
- H(+) (MNXM1; mnx:PROTON), H, charge 1, SMILES [H+]
- ADP (MNXM40333; chebi:456216), C10H12N5O10P2, charge -3, SMILES NC1=NC=NC2=C1N=CN2[C@@H]1O[C@H](COP(=O)([O-])OP(=O)([O-])[O-])[C@@H](O)[C@H]1O
- phosphate (MNXM9; chebi:43474), HO4P, charge -2, SMILES [H]OP(=O)([O-])[O-]
- ATP (MNXM3; chebi:30616), C10H12N5O13P3, charge -4, SMILES NC1=NC=NC2=C1N=CN2[C@@H]1O[C@H](COP(=O)([O-])OP(=O)([O-])OP(=O)([O-])[O-])[C@@H](O)[C@H]1O
- H2O (WATER; mnx:WATER), H2O, charge 0, SMILES [H]O[H]

The same reaction in each source database:
- BiGG METSabc (L methionine S oxide transport via ABC system): ADP C10H12N5O10P2 [cytosol] + H+ [cytosol] + Phosphate [cytosol] + L Methionine S oxide C5H11NO3S [cytosol] = ATP C10H12N5O13P3 [cytosol] + H2O H2O [cytosol] + L Methionine S oxide C5H11NO3S [extracellular]
- MetaCyc TRANS-RXN0-511: L-methionine S-oxide [outside] + H2O [inside] + ATP [inside] => L-methionine S-oxide [inside] + phosphate [inside] + H+ [inside] + ADP [inside]
- ModelSEED rxn05613 (L-methionine S-oxide transport via ABC system; METSabc): H2O [inside] + ATP [inside] + L-Methionine S-oxide [outside] = ADP [inside] + Phosphate [inside] + H+ [inside] + L-Methionine S-oxide [inside]
- ModelSEED rxn08914 (L-methionine S-oxide transport via ABC system (periplasm); L-methionine S-oxide transport via ABC system; METSOX1abcpp): H2O [inside] + ATP [inside] + L-Methionine Sulfoxide [outside] = ADP [inside] + Phosphate [inside] + H+ [inside] + L-Methionine Sulfoxide [inside]
- VMH METSOX2abc: Water [cytosol] + ATP [cytosol] + L-methionine-R-sulfoxide [extracellular] => h [cytosol] + ADP [cytosol] + hydrogenphosphate [cytosol] + L-methionine-R-sulfoxide [cytosol]
- VMH METSOX2abcpp: Water [cytosol] + ATP [cytosol] + L-methionine-R-sulfoxide [periplasm] => h [cytosol] + ADP [cytosol] + hydrogenphosphate [cytosol] + L-methionine-R-sulfoxide [cytosol]
